Alpha Linolenic Acid and Linoleic Acid Metabolism (SMP0000018, PW000006)

Organism: Homo sapiens
Category: Metabolite Pathway / Metabolic

Description
Linoleic acid (LNA) is a polyunsaturated fatty acid (PUFA) precursor to the longer n−6 fatty acids commonly known as omega-6 fatty acids. Omega-6 fatty acids are characterized by a carbon-carbon double bond at the sixth carbon from the methyl group. Similarly, the PUFA alpha-linoleic acid (ALA) is the precursor to n-3 fatty acids known as omega-3 fatty acids which is characterized by a carbon-carbon double bond at the third carbon from the methyl group. Both LNA and ALA are essential dietary requirements for all mammals since they cannot be synthesized natively in the body. Both undergo a series of similar conversions to reach their final fatty acid form. LNA enters the cell and is catalyzed to gamma-linolenic acid (GLA) by acyl-CoA 6-desaturase (delta-6-desaturase/fatty acid desaturase 2). GLA is then converted to dihomo-gammalinolenic acid (DGLA) by elongation of very long chain fatty acids protein 5 (ELOVL5). DGLA is then converted to arachidonic acid (AA) by acyl-CoA (8-3)-desaturase (delta-5-desaturase/fatty acid desaturase 1). Arachidonic acid is then converted to a series of short lived metabolites called eicosanoids before finally reaching it's final fatty acid form.

Steps
1. PC(18:3(9Z,12Z,15Z)/18:2(9Z,12Z)) => Linoleic acid + α-Linolenic acid; enzyme: Cytosolic phospholipase A2 beta (PLA2G4B); EC 3.1.1.4; in Cytoplasm
2. Transport: α-Linolenic acid [Extracellular Space] => α-Linolenic acid [Cytoplasm]
3. α-Linolenic acid => Stearidonic acid; enzyme: Fatty acid desaturase 2 (FADS2); EC 1.14.19.-; in Endoplasmic Reticulum
4. Stearidonic acid => Cis-8,11,14,17-Eicosatetraenoic acid; enzyme: Elongation of very long chain fatty acids protein 5 (ELOVL5); EC 2.3.1.199; in Endoplasmic Reticulum
5. Cis-8,11,14,17-Eicosatetraenoic acid => Eicosapentaenoic acid; enzyme: Fatty acid desaturase 1 (FADS1); EC 1.14.19.-; in Endoplasmic Reticulum
6. Eicosapentaenoic acid => Docosapentaenoic acid (22n-3); enzyme: Elongation of very long chain fatty acids protein 5 (ELOVL5); EC 2.3.1.199; in Endoplasmic Reticulum
7. Docosapentaenoic acid (22n-3) => Tetracosapentaenoic acid (24:5n-3); enzyme: Elongation of very long chain fatty acids protein 4 (ELOVL4); EC 2.3.1.199; in Endoplasmic Reticulum
8. Tetracosapentaenoic acid (24:5n-3) => Tetracosahexaenoic acid; enzyme: Fatty acid desaturase 2 (FADS2); EC 1.14.19.-; in Endoplasmic Reticulum
9. Transport: Linoleic acid [Extracellular Space] => Linoleic acid [Cytoplasm]
10. Linoleic acid => γ-Linolenic acid; enzyme: Fatty acid desaturase 2 (FADS2); EC 1.14.19.-; in Endoplasmic Reticulum
11. γ-Linolenic acid => 8,11,14-Eicosatrienoic acid; enzyme: Elongation of very long chain fatty acids protein 5 (ELOVL5); EC 2.3.1.199; in Endoplasmic Reticulum
12. 8,11,14-Eicosatrienoic acid => Arachidonic acid; enzyme: Fatty acid desaturase 1 (FADS1); EC 1.14.19.-; in Endoplasmic Reticulum
13. Arachidonic acid => Adrenic acid; enzyme: Elongation of very long chain fatty acids protein 5 (ELOVL5); EC 2.3.1.199; in Endoplasmic Reticulum
14. Adrenic acid => Tetracosatetraenoic acid (24:4n-6); enzyme: Elongation of very long chain fatty acids protein 4 (ELOVL4); EC 2.3.1.199; in Endoplasmic Reticulum
15. Tetracosatetraenoic acid (24:4n-6) => Tetracosapentaenoic acid (24:5n-6); enzyme: Fatty acid desaturase 2 (FADS2); EC 1.14.19.-; in Endoplasmic Reticulum

Linked pathways
Fatty Acid Metabolism (SMP0000051) via Tetracosapentaenoic acid (24:5n-6), Docosapentaenoic acid (22n-6), Docosahexaenoic acid, Tetracosahexaenoic acid

Proteins
Elongation of very long chain fatty acids protein 5 (ELOVL5, Q9NYP7); Fatty acid desaturase 2 (FADS2, O95864); Elongation of very long chain fatty acids protein 4 (ELOVL4, Q9GZR5); Cytosolic phospholipase A2 beta (PLA2G4B, P0C869); Fatty acid desaturase 1 (FADS1, O60427)

Metabolites
8,11,14-Eicosatrienoic acid; Adrenic acid; Arachidonic acid; Cis-8,11,14,17-Eicosatetraenoic acid; Docosahexaenoic acid; Docosapentaenoic acid (22n-3); Docosapentaenoic acid (22n-6); Eicosapentaenoic acid; Linoleic acid; PC(18:3(9Z,12Z,15Z)/18:2(9Z,12Z)); Stearidonic acid; Tetracosahexaenoic acid; Tetracosapentaenoic acid (24:5n-3); Tetracosapentaenoic acid (24:5n-6); Tetracosatetraenoic acid (24:4n-6); α-Linolenic acid; γ-Linolenic acid

References
PMID 25774650, PMID 19619583, PMID 11483627, PMID 10601301, PMID 27496755, PMID 25920364, PMID 8386433, PMID 9867867, PMID 10860662, PMID 14702039, PMID 25065913, PMID 10970790, PMID 11230166